Organism: Homo sapiens
Source: UniProt location, features

Members (15):
CKMT1A, CKMT2, COX6B1, COX6B2, DUSP18, GATM, PISD, PPOX, TAFAZZIN, TIMM10, TIMM13, TIMM8A, TIMM8B, TIMM9, UQCRH

Category: Peripheral membrane protein;Intermembrane side